# Pden_3389 regulon

Organism: Roseovarius nubinhibens ISM
Source: RegPrecise 3
Regulator type: Transcription factor
Size: 7 genes in 2 operons
Method: comparative genomics reconstruction; positions are relative to the first gene's start codon

Regulated operons:
- sgaA-tctC-tctB-tctA-dld2. Sites: ATTTTGCATTCACTAT at -238 (score 4.6); AAAATGCATTCATTAT at -142 (score 4.8). Genes: sgaA (ISM_03990): Serine--glyoxylate aminotransferase (EC 2.6.1.45); tctC (ISM_03995): Tricarboxylate transport protein TctC, periplasmic binding subunit; tctB (ISM_04000): Tricarboxylate transport protein TctB, small permease component; tctA (ISM_04005): Tricarboxylate transport membrane protein TctA, large permease component; dld2 (ISM_04010): D-lactate dehydrogenase, alternative.
- Pden_3389-Jann_1165. Sites: ATAATGAATGCATTTT at -110 (score 4.8); ATAGTGAATGCAAAAT at -14 (score 4.6). Genes: Pden_3389 (ISM_03985): Transcriptional regulator associated with tricarboxylic transport, GntR family; Jann_1165 (ISM_03980): 2-keto-4-pentenoate hydratase (EC 4.2.1.-).

Biological process: Glycolate utilization; Lactate utilization
Regulator family: GntR/Others
Regulator locus tag: ISM_03985
Regulog: Pden_3389 - Rhodobacterales
